# cholest-4-en-3-one 26-monooxygenase [(25S)-3-oxocholest-4-en-26-oate forming]
EC 1.14.15.29
Class: Oxidoreductases > Acting on paired donors, with incorporation or reduction of molecular oxygen > With reduced iron-sulfur protein as one donor, and incorporation of one atom of oxygen into the other donor
Systematic name: cholest-4-en-3-one,[reduced ferredoxin]:oxygen oxidoreductase [(25S)-3-oxocholest-4-en-26-oate-forming]
Also called: CYP125; CYP125A1; cholest-4-en-3-one 27-monooxygenase (misleading); cholest-4-en-3-one,NADH:oxygen oxidoreductase (26-hydroxylating); cholest-4-en-3-one 26-monooxygenase (ambiguous)

Reaction
- cholest-4-en-3-one + 6 reduced ferredoxin [iron-sulfur] cluster + 6 H+ + 3 O2 = (25S)-3-oxocholest-4-en-26-oate + 6 oxidized ferredoxin [iron-sulfur] cluster + 4 H2O (overall reaction)
- (1a) cholest-4-en-3-one + 2 reduced ferredoxin [iron-sulfur] cluster + 2 H+ + O2 = (25S)-26-hydroxycholest-4-en-3-one + 2 oxidized ferredoxin [iron-sulfur] cluster + H2O
- (1b) (25S)-26-hydroxycholest-4-en-3-one + 2 reduced ferredoxin [iron-sulfur] cluster + 2 H+ + O2 = (25S)-26-oxocholest-4-en-3-one + 2 oxidized ferredoxin [iron-sulfur] cluster + 2 H2O
- (1c) (25S)-26-oxocholest-4-en-3-one + 2 reduced ferredoxin [iron-sulfur] cluster + 2 H+ + O2 = (25S)-3-oxocholest-4-en-26-oate + 2 oxidized ferredoxin [iron-sulfur] cluster + H2O

Reactions in KEGG
- Cholest-4-en-3-one + 6 Reduced ferredoxin + 6 H+ + 3 Oxygen <=> Delta4-Dafachronic acid + 6 Oxidized ferredoxin + 4 H2O (R11357)
- Cholest-4-en-3-one + 2 Reduced ferredoxin + 2 H+ + Oxygen <=> (25S)-26-Hydroxycholest-4-en-3-one + 2 Oxidized ferredoxin + H2O (R09859)
- (25S)-26-Hydroxycholest-4-en-3-one + 2 Reduced ferredoxin + 2 H+ + Oxygen <=> (25S)-26-Oxocholest-4-en-3-one + 2 Oxidized ferredoxin + 2 H2O (R11355)
- (25S)-26-Oxocholest-4-en-3-one + 2 Reduced ferredoxin + 2 H+ + Oxygen <=> Delta4-Dafachronic acid + 2 Oxidized ferredoxin + H2O (R11356)

Substrates
- cholest-4-en-3-one; reduced ferredoxin [iron-sulfur] cluster; H+; O2; (25S)-26-hydroxycholest-4-en-3-one; (25S)-26-oxocholest-4-en-3-one

Products
- (25S)-3-oxocholest-4-en-26-oate; oxidized ferredoxin [iron-sulfur] cluster; H2O; (25S)-26-hydroxycholest-4-en-3-one; (25S)-26-oxocholest-4-en-3-one

Pathways
- Steroid degradation (map00984)
- Microbial metabolism in diverse environments (map01120)

Comment
- A cytochrome P-450 (heme-thiolate) protein found in several bacterial pathogens. The enzyme is involved in degradation of the host's cholesterol. It catalyses the hydroxylation of the C-26 carbon, followed by oxidation of the alcohol to the carboxylic acid via the aldehyde intermediate, initiating the degradation of the alkyl side-chain of cholesterol [4]. The products are exclusively in the (25S) configuration. The enzyme is part of a two-component system that also includes a ferredoxin reductase (most likely KshB, which also interacts with EC 1.14.15.30, 3-ketosteroid 9alpha-monooxygenase). The enzyme also accepts cholesterol as a substrate. cf. EC 1.14.15.28, cholest-4-en-3-one 27-monooxygenase.

Orthologs
- cholest-4-en-3-one 26-monooxygenase (CYP125A, K15981)

History
- EC 1.14.15.29 created 2012 as EC 1.14.13.141, modified 2016, transferred 2018 to EC 1.14.15.29

References
- Rosloniec KZ et al. Cytochrome P450 125 (CYP125) catalyses C26-hydroxylation to initiate sterol side-chain degradation in Rhodococcus jostii RHA1. Mol Microbiol 74:1031-43 (2009) PMID:19843222
- McLean KJ et al. The Structure of Mycobacterium tuberculosis CYP125: molecular basis for cholesterol binding in a P450 needed for host infection. J Biol Chem 284:35524-33 (2009) PMID:19846552
- Capyk JK et al. Mycobacterial cytochrome p450 125 (cyp125) catalyzes the terminal hydroxylation of c27 steroids. J Biol Chem 284:35534-42 (2009) PMID:19846551
- Ouellet H et al. Mycobacterium tuberculosis CYP125A1, a steroid C27 monooxygenase that detoxifies  intracellularly generated cholest-4-en-3-one. Mol Microbiol 77:730-42 (2010) PMID:20545858
